Gene set: ACYL_LIPID_METABOLISM_FAMILY_TRANSLOCASE
Species: Arabidopsis thaliana
Database: PlantGSEA
Description: Acyl Lipid Metabolism Family ,Translocase
Collection: other

Genes (11):
- ACA.l (autoinhibited Ca2+/ATPase II)
- AT1G72700 (ATPase E1-E2 type family protein / haloacid dehalogenase-like hydrolase family protein)
- AT1G54280 (ATPase E1-E2 type family protein / haloacid dehalogenase-like hydrolase family protein)
- AT1G17500 (ATPase E1-E2 type family protein / haloacid dehalogenase-like hydrolase family protein)
- ALA3 (aminophospholipid ATPase 3)
- ALA1 (aminophospholipid ATPase 1)
- AT3G25610 (ATPase E1-E2 type family protein / haloacid dehalogenase-like hydrolase family protein)
- AT1G68710 (ATPase E1-E2 type family protein / haloacid dehalogenase-like hydrolase family protein)
- AT1G26130 (ATPase E1-E2 type family protein / haloacid dehalogenase-like hydrolase family protein)
- AT3G27870 (ATPase E1-E2 type family protein / haloacid dehalogenase-like hydrolase family protein)
- AT3G13900 (ATPase E1-E2 type family protein / haloacid dehalogenase-like hydrolase family protein)
